Text mining of the figure suggests these Homo sapiens genes: PGM2, PGM1, PGM3

Caption: Depletion of Pkh affects glycogen metabolism. The complete glycogen and trehalose biosynthesis pathways, based on Yeast Biochemical Pathway Database (YeastCyc) at the SGD []. Numbers indicate the –fold induction of the specified genes in SDP8 when incubated in the presence of 100 μg/ml doxycycline for 8 and 24 h when compared to CML476 wild-type cells under the same treatment. Genes considered up-regulated are denoted in red. ND: no valid data were obtained
Paper: Depletion of yeast PDK1 orthologs triggers a stress-like transcriptional response. Daniel Pastor-Flores, et al. BMC Genomics. 2015;16(1):719. PMC4578605, F3
Pathway figure: Depletion of Pkh affects glycogen metabolism
